vitamin E biosynthesis (tocopherols)

Source: MetaCyc pathway diagram

Identifier: PWY-1422

Processes:
1. 4-hydroxyphenylpyruvate + O2 => homogentisate + CO2
   catalysed by: 4-hydroxyphenylpyruvate dioxygenase (needs or is activated by Fe2+ [cytoplasm], L-ascorbate [cytoplasm]) (inhibited by sulcotrione [cytoplasm]); 4-hydroxyphenylpyruvate dioxygenase; 4-hydroxyphenylpyruvate dioxygenase (needs or is activated by Fe2+) (inhibited by (2,6-difluoro-4-hydroxyphenyl)pyruvate)
2. phytyl diphosphate + homogentisate + H+ => 2-methyl-6-phytyl-1,4-benzoquinol + diphosphate + CO2
   catalysed by: homogentisate phytyltransferase [chloroplast]; homogentisate phytyltransferase
3. δ-tocopherol => 2-methyl-6-phytyl-1,4-benzoquinol
   catalysed by: tocopherol cyclase [chloroplast]; tocopherol cyclase
4. 2-methyl-6-phytyl-1,4-benzoquinol + SAM => SAH + H+ + 2,3-dimethyl-6-phytyl-1,4-benzoquinol
   catalysed by: 2-methyl-6-phytyl-1,4-benzoquinone methyltransferase [multifunctional]; 2-methyl-6-phytyl-1,4-hydroquinone methyltransferase [chloroplast]
5. 2,3-dimethyl-6-phytyl-1,4-benzoquinol => γ-tocopherol
   catalysed by: tocopherol cyclase [chloroplast]; tocopherol cyclase
6. SAM + γ-tocopherol => H+ + SAH + α-tocopherol
   catalysed by: δ-tocotrienol methyltransferase [multifunctional] [chloroplast]; tocopherol methyltransferase
7. δ-tocopherol + SAM => β-tocopherol + SAH + H+
   catalysed by: δ-tocotrienol methyltransferase [multifunctional] [chloroplast]; tocopherol methyltransferase
